[Sulfatase]-3-oxo-L-alanine
KEGG compound C21741
Also called: [Sulfatase]-(S)-formylglycine; [Sulfatase]-(S)-Calpha-formylglycine; [Sulfatase]-FGly

## Properties
* Formula: C3H4N2O2R2

## Reactions
* [Sulfatase]-L-cysteine + Oxygen + 2 Thiol <=> [Sulfatase]-3-oxo-L-alanine + Hydrogen sulfide + Oxidized thiol-containing reductant + H2O (R11878, EC 1.8.3.7)
* [Sulfatase]-L-serine + S-Adenosyl-L-methionine <=> [Sulfatase]-3-oxo-L-alanine + 5'-Deoxyadenosine + L-Methionine (R12569, EC 1.1.98.7)

## Comment
* Generic compound in reaction hierarchy
* R = sulfatase

## Cross-references
* PubChem: 350078318
